A compound

[Properties]
Formula: C17H20O9
Exact mass: 368.1107
Mol weight: 368.33

[Reactions]
Feruloyl-CoA + Quinate <=> CoA + this compound (R02195, EC 2.3.1.99)

Name of this compound: 5-O-Feruloylquinic acid
KEGG compound C02572
Also called: O-Feruloylquinate; 3-O-Feruloylquinic acid

[Comment]
3-O-Feruloylquinic acid is based on old nomenclature system of numbering.

[Cross-references]
PubChem: 5568
ChEBI: 18013
NIKKAJI: J2.738.985F
